Rap1b: innate immunity interactions
Curated in InnateDB. Organism: Mus musculus.

- Tal1 interacts with Rap1b (physical association; Rap1b dna). chromatin immunoprecipitation assay, hematopoietic progenitor cell, hematopoietic cell line, PMID 19346495